SPRY1: innate immunity interactions
Curated in InnateDB. Organism: Homo sapiens.

- GEMIN4 physically interacts with SPRY1 (physical interaction). two hybrid, PMID 12869526; two hybrid, PMID 21988832